OptFlux repository model iFF708: Exchange reactions
Organism: an organism that the file does not name
211 reactions.

reaction | equation | compartment | EC | gene rule | PMID
GROWTH: Growth | biomass [cytosol] -> biomass [extracellular] | several | - | - | -
Boundary reactions, extracellular, leaves the system: deoxyguanosine; D-ribose; malate; L-lysine; inosine; L-aspartate; L-ornithine; ergosterol; deoxyadenosine; pyruvate; (R)-pantothenate; choline; sorbose; D-arabinose; dipeptide; 2-oxoglutarate; riboflavin; D-glucosamine 6-phosphate; oligopeptide; maltose; uridine; sulfate; formate; hypoxanthine; acetate; potassium; adenosine; phosphate; ethanol; L-glutamate; L-arginine; urea; adenine; sucrose; acetaldehyde; guanine; L-serine; alpha-D-glucose; myristic acid; oxidized glutathione; deoxycytidine; gamma-aminobutyrate; D-galactose; 8-amino-7-oxononanoate; peptide; cytosine; pimelic acid; stearic acid; cytidine; L-cysteine; methane; spermine; deoxyinosine; oxygen; thymine; L-tryptophan; glycolaldehyde; D-mannitol; fumarate; L-alanine; dTTP; L-leucine; 7,8-diaminononanoate; L-glutamine; L-tyrosine; deoxyuridine; adenosine 3',5'-bisphosphate; thiamin; L-phenylalanine; L-glucitol; allantoin; L-valine; L-isoleucine; myo-inositol; glycine; thymidine; nicotinamide mononucleotide; D-rhamnose; glycerol; melibiose; glucosamine; beta-D-fucose; S-methyl-L-methionine; D-fructose; L-histidine; (R)-lactate; CO2; xanthine; citrate; L-methionine; L-proline; NH3; S-adenosyl-L-methionine; zymosterol; alpha-D-mannose; biomass; sodium; L-asparagine; alpha,alpha-trehalose; succinate; L-threonine; palmitic acid; guanosine; uracil; biotin.
Boundary reactions, extracellular, enters the system: L-ornithine; L-lysine; inosine; malate; D-ribose; L-aspartate; ergosterol; deoxyadenosine; pyruvate; deoxyguanosine; choline; (R)-pantothenate; sorbose; D-arabinose; dipeptide; 2-oxoglutarate; riboflavin; D-glucosamine 6-phosphate; maltose; uridine; oligopeptide; formate; sulfate; hypoxanthine; acetate; potassium; adenosine; phosphate; ethanol; L-glutamate; L-arginine; urea; L-serine; adenine; sucrose; guanine; acetaldehyde; oxidized glutathione; alpha-D-glucose; deoxycytidine; gamma-aminobutyrate; D-galactose; myristic acid; cytosine; 8-amino-7-oxononanoate; peptide; stearic acid; pimelic acid; cytidine; L-cysteine; methane; allantoin; spermine; deoxyinosine; thymine; L-tryptophan; glycolaldehyde; fumarate; D-mannitol; L-alanine; dTTP; L-leucine; 7,8-diaminononanoate; adenosine 3',5'-bisphosphate; L-glutamine; L-tyrosine; deoxyuridine; thiamin; L-glucitol; L-valine; L-phenylalanine; L-isoleucine; myo-inositol; nicotinamide mononucleotide; thymidine; glycine; D-rhamnose; melibiose; glycerol; glucosamine; beta-D-fucose; S-methyl-L-methionine; D-fructose; L-histidine; (R)-lactate; xanthine; CO2; L-proline; citrate; zymosterol; NH3; L-methionine; S-adenosyl-L-methionine; alpha-D-mannose; biomass; L-asparagine; sodium; succinate; oxygen; alpha,alpha-trehalose; L-threonine; palmitic acid; guanosine; uracil; biotin.